ELO1 (Fatty acid elongase 1, P39540), Saccharomyces cerevisiae S288c

Lipid metabolism enzyme curated in SwissLipids (SLP:000000576). Curated reactions: 2.

1. tetradecanoyl-CoA + malonyl-CoA + H+ => CoA + CO2 + 3-oxohexadecanoyl-CoA (RHEA:39168)
2. malonyl-CoA + H+ + (9Z)-tetradecenoyl-CoA => CoA + 3-oxo-(11Z)-hexadecenoyl-CoA + CO2 (RHEA:42357)